YTHDC2
Organism: Homo sapiens

Complexes listed under this subunit:
- YTHDC2 x2 [PDB; PDB:9h36, PDB:6k6u, PDB:9h35]